Reaction: 2 Tetra-methyl octacosanoate + phthiocerol A = Phthiocerol dimycocerosate A (Mtb) + 2 H2O
Not balanced or not checked.

The same reaction in each source database:
- ModelSEED: 2 H+ + phthiocerol A + 2 tetra-methyl octacosanoate = 2 H2O + phthiocerol dimycocerosate A (Mtb)

Names: PDIM A synthesis (Mycobacterium Tuberculosis); PDIMAS

Source identifiers: ModelSEED rxn10756
MetaNetX MNXR145932
